A biochemical reaction

Equation
S-Adenosyl-L-methionine + 4'-Hydroxyflavanone <=> S-Adenosyl-L-homocysteine + 4'-Methoxyflavanone

Compounds
* S-Adenosyl-L-methionine (C00019, C15H22N6O5S)
* S-Adenosyl-L-homocysteine (C00021, C14H20N6O5S)
* 4'-Methoxyflavanone (C19895, C16H14O3)
* 4'-Hydroxyflavanone (C19896, C15H12O3)

Substrate-product pairs
* S-Adenosyl-L-methionine / S-Adenosyl-L-homocysteine (RC00003)
* 4'-Methoxyflavanone / 4'-Hydroxyflavanone (RC00392)

The reaction described above: S-adenosyl-L-methionine:flavonoid 4'-O-methyltransferase
KEGG reaction R09792

Enzymes
* flavonoid 4'-O-methyltransferase (EC 2.1.1.231)

Cross-references
* RHEA: 31746
